MNXR200877: reaction in the MetaNetX namespace

Reaction: NADH + 2 H(+) + (E)-hept-2-enoate = (E)-hept-2-enal + NAD(+) + H2O
Mass and charge balanced.

The same reaction in each source database:
- Rhea 67260: (E)-hept-2-enal + NAD(+) + H2O = (E)-hept-2-enoate + NADH + 2 H(+)
